bicuculline methiodide
Eumetazoa, Comparative Toxicogenomics Database, MeSH C017069

Effects on cell and tissue processes:
- bicuculline methiodide results in increased negative regulation of GABA-A receptor activity, in CA1 Region, Hippocampal (PMID 29309796)
- bicuculline methiodide results in increased positive regulation of neuronal action potential, in CA1 Region, Hippocampal (PMID 29309796)
- Valproic Acid inhibits the reaction [bicuculline methiodide results in increased positive regulation of neuronal action potential], in CA1 Region, Hippocampal (PMID 29309796)
